Lipoprotein biosynthesis (signal peptide cleavage) in Klebsiella pneumoniae subsp. pneumoniae (strain ATCC 700721 / MGH 78578)

Class: Protein modification

Member: Lipoprotein signal peptidase, gene lspA (KPN78578_00210), UniProt A6T4G1, EC 3.4.23.36
  Release of signal peptides from bacterial membrane prolipoproteins. Hydrolyzes -Xaa-Yaa-Zaa-|-(S,diacylglyceryl)Cys-, in which Xaa is hydrophobic (preferably Leu), and Yaa (Ala or Ser) and Zaa (Gly or Ala) have small, neutral side chains.
  Location: Cell inner membrane; Multi-pass membrane protein
  Function: This protein specifically catalyzes the removal of signal peptides from prolipoproteins.
  Evidence for the pathway: by sequence model
